BATF3: pathway-derived functional interactions
Reactome functional interaction network. Organism: Homo sapiens.

BATF3 inhibits (-) and is acted on by [activation, inhibition, shared input] FOS.
BATF3 is acted on by [activation, same complex, shared input] JUN, NFATC1, NFATC2, NFATC3.